Caption: PPs inhibit inflammation and induce necroptosis and mitophagy in cancer cells. (A) PPVII inhibits the inflammation by inhibiting the LPS-induced expression of TNF-α, IL-1B, and IL-6. PPVII also inhibits the inflammation through the NF-kB and MAPK pathways. In the NF-kB pathway, PPVII inhibit the IKB-α, p65 and its translocation to the nucleus which further inhibit iNOS, COX-2, and MMP-9 and inhibit inflammation. In the MAPK pathway, PPVII inhibits p38-MAPK, ERK1/2, and JNK1/2, resulting in inhibition of inflammation. (B) PPD induces necroptosis in cancer cells, whereas necrosulfonamide reverses this inhibition. (C) PPI induces the translocation of DRP1 to the mitochondria by dephosphorylating DRP1 at ser-637, causing mitochondrial fission. PPI increases the stabilization of full-length PINK1 at the surface of the mitochondria, leading to P62, PARK2, ubiquitin, and LC3B-II recruitment to the mitochondria and then to mitophagy. PPI-induced mitophagy is suppressed markedly by PINK1 knockdown. DRP1 suppression through shRNA or mdivi-1 inhibits the knockdown of PINK1 and PPI-induced mitochondrial fragmentation. These results suggest that PINK1 depletion leads to fission and mitochondrial fragmentation.
Paper: Natural Polyphyllins (I, II, D, VI, VII) Reverses Cancer Through Apoptosis, Autophagy, Mitophagy, Inflammation, and Necroptosis. Bashir Ahmad, et al. Onco Targets Ther. 2021;14:1821-1841. PMC7956893, F6
Pathway figure: PPs inhibit inflammation and induce necroptosis and mitophagy in cancer cells
